Organism: Homo sapiens

Regulation collected from pathway and interaction resources:
1. AR (Androgen receptor) regulates transcription of [this gene product] [HTRIdb; PMID 20610535]
2. FOXP3 (Forkhead box protein P3) regulates transcription of [this gene product] [HTRIdb; PMID 20554955]
3. Transcription factors without a cited paper, each regulates transcription of [this gene product]: E2F4 [PAZAR, RegNetwork, TRED, DoRothEA confidence A]
4. Binding partners, no direction known: CDC37 [HINT, HPRD; PMID 15850399]; HSP90AA1 [HINT, HPRD, Lit-BM-17; PMID 26496610, 33961781, 15850399, 11413142, 19875381, 25036637]; HSP90AB1 [HINT, IntAct, Lit-BM-17; PMID 33961781, 21988832, 25416956, 25036637]

Intercellular roles and location: ecm, intracellular

Target: CDC37L1
Identifier: Q7L3B6
Protein name: Hsp90 co-chaperone Cdc37-like 1